Acyclovir Action Pathway (New) (SMP0125063, PW126596)

Organism: Homo sapiens
Category: Metabolite Pathway / Drug Action

Description:
Acyclovir is a guanosine analog used to treat herpes simplex, varicella zoster, herpes zoster, herpes labialis, and acute herpetic keratitis. Acyclovir is becomes acyclovir monophosphate due to the action of viral thymidine kinase.5 Acyclovir monophosphate is converted to the diphosphate form by guanylate kinase.1 Acyclovir diphosphate is converted to acyclovir triphosphate by nucleoside diphosphate kinase, pyruvate kinase, creatine kinase, phosphoglycerate kinase, succinyl-CoA synthetase, phosphoenolpyruvate carboxykinase and adenylosuccinate synthetase. Acyclovir triphosphate inhibits the activity of DNA polymerase by competing with its substrate dGTP. Acyclovir triphosphate also gets incorporated into viral DNA, but since it lacks the 3'-OH group which is needed to form the 5′ to 3′ phosphodiester linkage essential for DNA chain elongation, this causes DNA chain termination, preventing the growth of viral DNA. Less Viral DNA is transported into the nucleus, therefore, less viral DNA is integrated into the host DNA. Less viral proteins produced, fewer viruses can form.

Proteins:
Thymidine kinase, cytosolic (TK1, P04183); Guanylate kinase (GUK1, Q16774); Nucleoside diphosphate kinase A (NME1, P15531)

Compounds and other labels in the diagram:
Aciclovir; diphosphate; Magnesium; Phosphate; Triphosphate

References:
PMID 2653790, PMID 22005269, PMID 16838235, PMID 2828440, PMID 7159465, PMID 6342900, PMID 29126136, PMID 6549046, PMID 3301530, PMID 14702039, PMID 8647247, PMID 8663313, PMID 2509941, PMID 1851158, PMID 7916650